An enzyme

Name of this enzyme: Deleted entry
EC 1.2.3.10
Class: Oxidoreductases > Acting on the aldehyde or oxo group of donors > With oxygen as acceptor

[Comment]
* Deleted entry: carbon-monoxide oxidase. Activity due to EC 1.2.2.4 carbon-monoxide dehydrogenase (cytochrome b-561)

[History]
* EC 1.2.3.10 created 1990, deleted 2003
